# CDK20
Organism: Homo sapiens
Modification: phosphorylation
Protein name: Cyclin-dependent kinase 20

Substrates and sites (the sources may list a subunit or partner of the modifying enzyme):
1. AMPH: Ser272 [HPRD, PhosphoSite, phosphoELM]; Ser276 [HPRD, PhosphoSite, phosphoELM]; Ser285 [HPRD, PhosphoSite, phosphoELM]
2. CDK16: Ser169 [HPRD, PhosphoSite, phosphoELM]
3. CDK2: Thr160 [HPRD, KEA, PhosphoSite, REACH, RLIMS-P, SIGNOR, Sparser, dbPTM, phosphoELM; PMID 14597612, 18452278, 18767875, 20068231, 10085115, 11113184, 11532001, 15302935, 15671017, 8393783, 8443411, 93010995, 11840777, 14551212, 19056339, 25271736, 25788262, 7880532, 8069918, 9244189, 1396589, 16325401, 17095507, 17192257, 17570665, 19690332, 20147522, 20360007, 21565702]
4. CILK1: Thr157 [HPRD, KEA, PhosphoSite, SIGNOR, phosphoELM; PMID 16954377, 15988018]
5. CSNK2A1: Thr344 [HPRD, PhosphoSite, phosphoELM]; Thr360 [HPRD, PhosphoSite, phosphoELM]; Ser362 [HPRD, PhosphoSite, phosphoELM]; Ser370 [HPRD, PhosphoSite, phosphoELM]
6. CSNK2B: Ser209 [HPRD, PhosphoSite, phosphoELM]
7. DAB1: Ser491 [HPRD, PhosphoSite, phosphoELM]; Ser515 [HPRD, phosphoELM]
8. ESR1: Ser104 [HPRD, PhosphoSite, phosphoELM]; Ser106 [HPRD, PhosphoSite, phosphoELM]
9. FZR1: Ser151 [HPRD, PhosphoSite, phosphoELM]; Ser163 [HPRD, PhosphoSite, phosphoELM]
10. GRIN2A: Ser1232 [HPRD, phosphoELM]
11. KIF11: Thr926 [HPRD, PhosphoSite, phosphoELM]
12. LMNA: Thr19 [HPRD, PhosphoSite, phosphoELM]; Ser22 [HPRD, PhosphoSite, phosphoELM]
13. LMNB1: Ser23 [HPRD, PhosphoSite, phosphoELM]; Ser393 [HPRD, PhosphoSite, phosphoELM]
14. MAP2K1: Thr286 [HPRD, PhosphoSite, phosphoELM]
15. MAPT: Ser537 [HPRD, PhosphoSite, phosphoELM]; Thr540 [HPRD, PhosphoSite, phosphoELM]; Thr547 [HPRD, PhosphoSite, phosphoELM]; Thr552 [HPRD, PhosphoSite, phosphoELM]; Thr566 [HPRD, PhosphoSite, phosphoELM]; Ser570 [HPRD, PhosphoSite, phosphoELM]; Thr708 [HPRD, PhosphoSite, phosphoELM]; Ser731 [HPRD, PhosphoSite, phosphoELM]; Ser739 [HPRD, PhosphoSite, phosphoELM]
16. MIR9-1HG: Ser60 [phosphoELM]
17. MYOD1: Ser201 [phosphoELM]
18. NES: Thr315 [HPRD, PhosphoSite, phosphoELM]; Thr1299 [HPRD, phosphoELM]
19. PAK1: Thr212 [HPRD, PhosphoSite, phosphoELM]
20. PPP1CA: Thr331 [HPRD, PhosphoSite, phosphoELM]
21. PPP1R1B: Thr75 [HPRD, PhosphoSite, phosphoELM]
22. PSEN1: Thr354 [HPRD, PhosphoSite, phosphoELM]
23. PTPN1: Ser386 [HPRD, PhosphoSite, phosphoELM]
24. RAB4A: Ser204 [HPRD, PhosphoSite, phosphoELM]
25. RB1: Ser249 [HPRD, PhosphoSite, phosphoELM]; Thr252 [HPRD, PhosphoSite, phosphoELM]; Thr373 [HPRD, PhosphoSite, phosphoELM]; Ser807 [HPRD, PhosphoSite, phosphoELM]; Ser811 [HPRD, PhosphoSite, phosphoELM]
26. RBL2: Ser413 [HPRD, PhosphoSite, phosphoELM]; Thr417 [HPRD, PhosphoSite, phosphoELM]; Thr642 [HPRD, PhosphoSite, phosphoELM]; Ser662 [HPRD, PhosphoSite, phosphoELM]; Ser688 [HPRD, PhosphoSite, phosphoELM]; Thr694 [HPRD, PhosphoSite, phosphoELM]; Ser1044 [HPRD, PhosphoSite, phosphoELM]; Ser1068 [HPRD, PhosphoSite, phosphoELM]; Ser1080 [HPRD, PhosphoSite, phosphoELM]; Thr1097 [HPRD, PhosphoSite, phosphoELM]; Ser1112 [HPRD, PhosphoSite, phosphoELM]
27. SRC: Ser75 [HPRD, PhosphoSite, phosphoELM]
28. STMN1: Ser38 [HPRD, PhosphoSite, phosphoELM]
29. SYN1: Ser551 [HPRD, PhosphoSite, phosphoELM]
30. TP53: Ser33 [HPRD, PhosphoSite, phosphoELM]